Pioglitazone
KEGG drug group DG00117

Class:
  Antidiabetic agent
  DG01685  Insulin sensitizer
  DG01795  PPAR gamma agonist
  DG01683  Thiazolidinedione type PPAR agonist
  DG02044  Hypoglycemic agent
  DG01683  Thiazolidinedione type PPAR agonist
  Metabolizing enzyme substrate
  DG02918  CYP2C8 substrate

Members:
  D08378  Pioglitazone (INN)
  D00945  Pioglitazone hydrochloride (JP19/USP)  <JP/US>

Comment:
  ATC code: A10BG03
